Variant: LAMA3 mutation
KEGG variant 3909v1, Homo sapiens
Type: Loss of function
Gene: LAMA3  laminin subunit alpha 3

[Variations]
* mutations; OmimVar: 600805

[Networks]
* Integrin signaling (nt06548)

[Diseases]
* Epidermolysis bullosa, junctional (H00586)
* Laryngo onycho cutaneous syndrome (H00813)

[References]
* Nakano A et al. Laminin 5 mutations in junctional epidermolysis bullosa: molecular basis of Herlitz vs. non-Herlitz phenotypes. Hum Genet 110:41-51 (2002) doi:10.1007/s00439-001-0630-1
* Vidal F et al. Cloning of the laminin alpha 3 chain gene (LAMA3) and identification of a homozygous deletion in a patient with Herlitz junctional epidermolysis bullosa. Genomics 30:273-80 (1995) PMID:8586427
* McLean WH et al. An unusual N-terminal deletion of the laminin alpha3a isoform leads to the chronic granulation tissue disorder laryngo-onycho-cutaneous syndrome. Hum Mol Genet 12:2395-409 (2003) doi:10.1093/hmg/ddg234
